TNIP1
Type: protein
Organism: Homo sapiens
Identifier: Q15025
Protein name: TNFAIP3-interacting protein 1

Curated causal relations that act on it:
- TBK1 (Serine/threonine-protein kinase TBK1) destabilizes TNIP1 by phosphorylation at Ser122 (KPPSSGTsSEFEVVT), Ser123 (PPSSGTSsEFEVVTP).
  Evidence (PMID 36574265; Homo sapiens): Under inflammatory conditions, here TLR3-activation by poly(I:C) treatment, the inflammation repressor TNIP1 (TNFAIP3 interacting protein 1) is phosphorylated by Tank-binding kinase 1 (TBK1) activating an LIR motif that leads to the selective autophagy-dependent degradation of TNIP1, supporting the expression of pro-inflammatory genes and proteins.
  Evidence (PMID 36574265): TBK1 phosphorylation activates LIR-dependent degradation of the inflammation repressor TNIP1